Downstream gene targets of predicted cytokine and transcriptional regulators
Low-dose radiation affects cardiac physiology: gene networks and molecular signaling in cardiomyocytes. Matthew A. Coleman, et al. Am J Physiol Heart Circ Physiol. 2015 Dec 1;309(11):H1947-H1963. PMC4698384, F3

Downstream gene targets of predicted cytokine and transcriptional regulators. Networks were generated using Ingenuity Pathway Analysis (IPA) for gene expression relative to non-IR control for day 1 (A), day 3 (B), day 7 (C), day 14 (D), or day 28 (E) after iron-IR. Gene expression signal is colored red (upregulated) or green (downregulated), while predicted upstream regulators have a larger font size and are colored orange (activated) or blue (inhibited).

Possible Homo sapiens genes, matched automatically to the figure's text: CNN2, SERPINE1, SERPING1, MARCKS, THBD, CD4, EMP3, MYCN, UGDH, HLA-E, CD74, MRC1, MGP, DCN, FMO1, GAST, SOAT1, ID2, COL14A1, CASP4, TNFRSF1B, LCN2, MEF2C, ADAMTS5, CEBPA, IL1B, POSTN, STAT3, CYBB, HLA-DMA, CFD, TBX5, HLA-DRB1, LYVE1, ACP5, SPI1, PER3, WEE1, NOTCH1, IFNG, IL10, TNF, STAT6, CTSS, DBP, CMAHP, IGFBP6, NFKBIA, FCGR2A, GBP2, IGFBP3, IRS1, HLA-DQA1
